Relations of Homo sapiens DHTKD1 in Comparative Toxicogenomics Database, through Pathway Commons
This database curates links between chemicals and genes. Its gene-to-gene pairs are inferred by rule, often only because both genes are linked to the same chemical, so the cited papers may not show a direct effect.

DHTKD1 has its expression controlled by NOG [PMID 27188386]; TGFB1 [PMID 30165855].
DHTKD1 is affected by 17beta-estradiol [PMID 30165855]; Arsenic Trioxide [PMID 25419056]; CGP 52608 [PMID 28238834]; Copper [PMID 20971185]; Enterolactone [PMID 19167446]; N(alpha)-methyl-L-tryptophan [PMID 31054353]; O-methyleugenol [PMID 32234424]; aflatoxin B1 [PMID 20106945, 22100608, 27153756]; all-trans-retinoic acid [PMID 33167477]; benzo[a]pyrene [PMID 19770486, 32234424]; cadmium dichloride [PMID 26472689]; carbamazepine [PMID 25979313]; coumestrol [PMID 19167446]; cyclosporin A [PMID 19770486, 20106945]; dinophysistoxin 1 [PMID 28939011]; dorsomorphin [PMID 27188386]; doxorubicin [PMID 29803840]; ivermectin [PMID 32959892]; paracetamol [PMID 25704631, 29067470]; perfluorononanoic acid [PMID 32588087]; sodium arsenite [PMID 28595984, 34032870]; trichostatin A [PMID 24935251, 26272509, 27188386]; valproic acid [PMID 23179753, 25979313].
DHTKD1 is in a complex with RORA.